Transport systems of one family in the Transporter Classification Database (Putative transport proteins).

Putative porin of 669 aas and 19 predicted β-strands with a C-terminal partial DUF1551 domain, identified with the BOMP program. It shows weak similarity to TC# 1.B.4.2.3, 1.B.55.1.2 and 9.B.133.1.1.
  Example: PP of Rhodopirellula baltica [Actinomycetes]
  Substrates: molecule
  Protein: Q7UTG3 - Putative uncharacterized protein - Rhodopirellula baltica (strain SH1) - 1 TMS

Putative porin of 463 aas with a C-terminal complete DUF1551 domain. It's C-terminal domain shows weak similarity to TC# 1.B.7.1.7.
  Example: PP of Pirellula staleyi [Planctomycetes]
  Substrates: molecule
  Protein: D2R1S7 - Putative uncharacterized protein - Pirellula staleyi (strain ATCC 27377 / DSM 6068 / ICPB 4128) - 1 TMS

Putative porin of 454 aas.
  Example: PP of Pirellula (Pirella) staleyi [Planctomycetes]
  Substrates: molecule
  Protein: D2QX43 - Putative uncharacterized protein - Pirellula staleyi (strain ATCC 27377 / DSM 6068 / ICPB 4128) - 1 TMS

Putative porin of 379 aas
  Example: PP of Waddlia chondrophila [Chlamydiae]
  Substrates: molecule
  Protein: F8LD62 - Putative uncharacterized protein - Waddlia chondrophila 2032/99 - 1 TMS

Putative porin of 349 aas
  Example: PP of Simkania negevensis [Chlamydiae]
  Substrates: molecule
  Protein: F8L7K6 - Uncharacterized protein - Simkania negevensis (strain ATCC VR-1471 / Z) - 4 TMS

Putative porin of 340 aas
  Example: PP of Pseudovibrio sp. [Proteobacteria]
  Substrates: molecule
  Protein: G8PPB1 - Putative uncharacterized protein - Pseudovibrio sp. (strain FO-BEG1) - 1 TMS

Putative porin of 323 aas
  Example: PP of Planctomyces brasiliensis [Planctomycetes]
  Substrates: molecule
  Protein: F0SJU9 - Putative uncharacterized protein - Planctomyces brasiliensis (strain ATCC 49424 / DSM 5305 / JCM 21570 / NBRC 103401 / IFAM 1448) - 1 TMS

Putative porin of 379 aas
  Example: PP of Rhodopseudomonas palustris [Proteobacteria]
  Substrates: molecule
  Protein: Q6N889 - Uncharacterized protein - Rhodopseudomonas palustris (strain ATCC BAA-98 / CGA009) - 1 TMS

Putative porin of 447 aas
  Example: PP of Pirellula staleyi [Planctomycetes]
  Substrates: molecule
  Protein: D2R1M0 - Putative uncharacterized protein - Pirellula staleyi (strain ATCC 27377 / DSM 6068 / ICPB 4128) - 1 TMS

Putative porin of 549 aas
  Example: PP of Rhodopirellula baltica [Planctomycetes]
  Substrates: molecule
  Protein: Q7UM60 - Putative uncharacterized protein - Rhodopirellula baltica (strain SH1) - 1 TMS

Signal peptide putative porin protein of 442 aas
  Example: PP of Rhodopirellula europaea [Planctomycetes]
  Substrates: molecule
  Protein: M2AXJ5 - Signal peptide protein - Rhodopirellula europaea 6C - 1 TMS

Putative porin of 508 aas
  Example: PP of Planctomyces limnophilus [Planctomycetes]
  Substrates: molecule
  Protein: D5SYL6 - Uncharacterized protein - Planctomyces limnophilus (strain ATCC 43296 / DSM 3776 / IFAM 1008 / 290) - 1 TMS

Putative porin of 465 aas
  Example: PP of Planctomyces limnophilus [Planctomycetes]
  Substrates: molecule
  Protein: D5ST04 - Uncharacterized protein - Planctomyces limnophilus (strain ATCC 43296 / DSM 3776 / IFAM 1008 / 290) - 1 TMS

Name of this entry: The Putative Beta Barrel Porin-7 (BBP7) Family (TC 9.B.163).